EC 3.2.1.28: alpha,alpha-trehalase (BRENDA) (part 8 of 11)
Reaction: alpha,alpha-trehalose + H2O = beta-D-glucose + alpha-D-glucose

Variants (continued):
- R222A/R287A (at least four orders of magnitude less active than wild type trehalase, with no structural difference between mutant and wild type enzyme discernible by circular dichroism. Mutation causes an increase in the activation energy for trehalose hydrolysis); Spodoptera frugiperda [Silva 2010]
- R287A (at least four orders of magnitude less active than wild type trehalase, with no structural difference between mutant and wild type enzyme discernible by circular dichroism. Mutation causes an increase in the activation energy for trehalose hydrolysis); Spodoptera frugiperda [Silva 2010]
- R442G (the mutant enzyme displays a 56% decrease in Km, a 22% increase in kcat, and a 1.78fold increase in kcat/Km compared with the wild type enzyme. The mutation reduces the size of the side chain and decreases the steric hindrance, which contributes to channel the substrate into the active cavity easier and promote the release of the product); Zunongwangia sp. [Cheng 2016]
- Y227H (the mutant enzyme displays a 27% decrease in Km, a 14% increase in kcat, and a 0.57fold increase in kcat/Km compared with the wild type enzyme. The mutation enlarges the shape of the binding pocket, to improve the binding of the substrate and the release of the products); Zunongwangia sp. [Cheng 2016]
- Y227H/R442G (the mutant enzyme displays a 61% decrease in Km, a 65% increase in kcat and a 3.3 fold increase in catalytic efficiency compared with the wild type enzyme (265.91 mmol-1 s-1)); Zunongwangia sp. [Cheng 2016]

Subunits:
- Nth1 possesses three parts: an N-terminal extension, a Ca2+-binding domain (CaBD), and a conserved C-terminal domain (CD). The N-terminal extension contains two parts, each of which possess a phosphorylation site (Ser60 or Ser83), function as 14-3-3 protein binding motifs, and are essential for Nth1 activation. The CaBD forms an EF-hand-like motif that is involved in Ca2+-dependent Nth1 activation, which is much weaker than 14-3-3 protein-dependent activation. The CD adopts an (alpha/alpha)6-barrel structure with two subdomains (I and II), and its active site is located in a deep pocket formed by loops. The catalytic residues, Asp478 and Glu674, are surrounded by the trehalase signature motifs 1 and 2, the former of which is part of subdomain I. Additionally, the long loop region that covers the active site as a lid, i.e. the lid loop, is between the EFhand-like motif of the CaBD and the CD and is thus involved in activity, with Glu and Tyr residues playing central roles in this function; Saccharomyces cerevisiae [Sakaguchi 2020]
- TrA can fold into the active conformation in its nonnative cellular compartment, the cytoplasm, after removal of its signal sequence; Escherichia coli [Uhland 2000]
- a major protein species of 42000 Da and two minor protein species of 45000 Da and 49000 Da are detected by SDS-PAGE; Dictyostelium discoideum [Temesvari 1997]
- polypeptide bands of 84000 Da, 98000 Da and 105000 Da are detected on SDS-PAGE; Trichocladium griseum [Zimmermann 1990]
- the enzyme protein may consist of an N-terminal domain and a C-terminal domain (CD), that the N-terminal domain is a beta-sandwich structure and that the CD seems to adopt an (alpha/alpha)6-barreled structure based on a crystal structure of a bacterial GA; Mycolicibacterium smegmatis [Sakaguchi 2020]
- x * 135000, SDS-PAGE; Amanita muscaria [Wisser 2000]
- x * 136500, about, sequence calculation; Nakaseomyces glabratus [Van Ende 2021]
- x * 30000, SDS-PAGE; Rattus norvegicus [Nakano 1977]
- x * 30000, about, recombinant GFP-tagged Ath1 N-terminal domain; Saccharomyces cerevisiae [He 2009]
- x * 36000, SDS-PAGE; Apis mellifera [Talbot 1975]
- x * 41000, endoglycosidase H digestion before SDS-PAGE; Saccharomyces cerevisiae [Mittenbuehler 1988]
- x * 42000 + x * 45000, SDS-PAGE; Phaseolus vulgaris [Garcia 2005]
- x * 52000, recombinant His-tagged active enzyme, SDS-PAGE; Nostoc punctiforme [Yoshida 2009]
- x * 58000, SDS-PAGE; Tenebrio molitor [Gomez 2013]
- x * 58000, recombinant enzyme; Escherichia coli [Martins 2006]
- x * 61000, SDS-PAGE; Escherichia coli [Kosciow 2014]
- x * 65000, SDS-PAGE; Helicoverpa armigera [Adhav 2018]
- x * 66480, SeTre-1, sequence calculation; Spodoptera exigua [Chen 2010]
- x * 67000, SDS-PAGE; Spodoptera frugiperda [Silva 2004]
- x * 67000, isozyme SfTre1, SDS-PAGE; Spodoptera frugiperda [Silva 2009]
- x * 67070, isoform Treh1, calculated from amino acid sequence; Spodoptera litura [Zou 2013]
- x * 68000, SDS-PAGE; Bombyx mori [Kamei 2011]
- x * 68000, recombinant enzyme with His-tag; Bombyx mori [Ujita 2011]
- x * 71000, SDS-PAGE; Helicoverpa armigera [Ai 2018b]
- x * 73620, isoform Treh2, calculated from amino acid sequence; Spodoptera litura [Zou 2013]
- x * 74000, SDS-PAGE; Spodoptera exigua, Bombyx mori [Tang 2008, Kamei 2011]
- x * 80000, SDS-PAGE; Sus scrofa [Yoneyama 1987]
- x * 84400, calculated, x * 84000, SDS-PAGE; Beauveria bassiana [Liu 2011]
- x * 85000, deglycosylated species, SDS-PAGE; Saccharomyces cerevisiae [Alizadeh 1996]
- x * 86500, about, sequence calculation; Nakaseomyces glabratus [Van Ende 2021]
- x * 87400, about, sequence calculation; Nakaseomyces glabratus [Van Ende 2021]
- x * 88000, SDS-PAGE; Trichoderma reesei [Vijayakumar 1978]
- dimer (2 * 180000-220000, SDS-PAGE); Lobosphaera sp. [Nakano 1994]
- dimer (2 * 38000, SDS-PAGE); Ascaris suum [Dmitryjuk 2003]
- dimer (2 * 60000, SDS-PAGE, 2 * 51500, deglycosylated enzyme, SDS-PAGE); Rhizopus microsporus var. rhizopodiformis [de Aquino 2005]
- dimer (2 * 75000, SDS-PAGE); Oryctolagus cuniculus [Yokota 1986]
- dimer (2 * 79000-91000, SDS-PAGE); Lentinula edodes [Murata 2001]
- dimer (2 * 98000, SDS-PAGE); Thermochaetoides thermophila [De Almeida 1999]
- homohexamer (6 * 38000, SDS-PAGE); Cicer arietinum [Kord 2013]
- homotrimer (3 * 57000, SDS-PAGE); Cyberlindnera jadinii [Lahiri 2012]
- monomer; Thermomyces lanuginosus [Bharadwaj 1999]
- monomer (1 * 59000, SDS-PAGE); Rhodothermus marinus [Jorge 2007]
- monomer (1 * 64000, cytoplasmic enzyme, SDS-PAGE); Escherichia coli [Horlacher 1996]
- monomer (1 * 67000, SDS-PAGE); Chironomus riparius [Forcella 2010]
- monomer (1 * 69000); Apis mellifera [Lee 2001]
- monomer (1 * 75000, enzyme from kidney and intestine, SDS-PAGE); Oryctolagus cuniculus [Galand 1984]
- monomer (1 * 77000, SDS-PAGE); Bombyx mori [Egorova 1991]
- monomer (1 * 84000, SDS-PAGE and calculated); Neurospora crassa [de Almeida 2009]
- monomer (1 * 90000, SDS-PAGE); Rattus norvegicus [Sasajima 1975]
- monomer (1 * 95000, SDS-PAGE); Dictyostelium discoideum [Killick 1983]
- monomer (Tre37A has an additional C-terminal region. The enzyme consists of an (alpha/alpha)6-barrel in which Asp312 and Glu496 play the roles of a catalytic acid and base, respectively, during the hydrolytic reaction); Escherichia coli [Sakaguchi 2020]
- monomer (TreF has an extended region at its N-terminus); Escherichia coli [Sakaguchi 2020]
- multimer (20 or more subunits, gel filtration); Mycolicibacterium smegmatis [Carroll 2007]
- pentamer (5 * 82000, extracellular enzyme, SDS-PAGE); Mycothermus thermophilus [Kadowaki 1996a]
- pentamer (5 * 82000, extracellular isoform, 5 * 85000, intracellular isoform, SDS-PAGE); Mycothermus thermophilus [Kadowaki 1996b]
- pentamer (5 * 85000, intracellular enzyme, SDS-PAGE); Mycothermus thermophilus [Kadowaki 1996a]
- tetramer (4 * 92000, SDS-PAGE); Neurospora crassa [Bharadwaj 1999]
- trimer (3 * 12000, SDS-PAGE); Trichocladium griseum [Cardello 1994]
- x * 71000, SDS-PAGE; Helicoverpa armigera [Ai 2018a]

Molecular weight:
- 100000 Da (disc gel electrophoresis); Dictyostelium discoideum [Killick 1983]
- 104000 Da (calculated from sequence); Candida albicans [Maicas 2016]
- 105000 Da (gel filtration); Dictyostelium discoideum, Rhizopus microsporus var. rhizopodiformis [Killick 1983, de Aquino 2005]
- 114300 Da (calculated from amino acid sequence); Metarhizium anisopliae [Zhao 2006]
- 12000 Da (3 * 12000, SDS-PAGE); Trichocladium griseum [Cardello 1994]
- 120000 Da (gel filtration, stem enzyme); Medicago sativa [Wolska-Mitaszko 2005]
- 120000 Da (intracellular trehalase, SDS-PAGE); Fusarium oxysporum [Wolska-Mitaszko 2007]
- 122000 Da (non-denaturing PAGE); Rhynchosciara americana [Terra 1978]
- 130000 Da (SDS-PAGE, deglycosylated enzyme); Metarhizium anisopliae [Zhao 2006]
- 135000 Da (x * 135000, SDS-PAGE); Amanita muscaria [Wisser 2000]
- 140000 Da (soluble trehalase P II, SDS-PAGE); Bombyx mori [Huang 2006]
- 145000 Da (gel filtration); Thermomyces lanuginosus [Bharadwaj 1999]
- 158000 Da (gel filtration); Lentinula edodes [Murata 2001]
- 160000 Da (gel filtration); Saccharomyces cerevisiae [Dellamora-Ortiz 1986]
- 165000 Da (gel filtration); Amanita muscaria [Wisser 2000]
- 170000 Da (C-trehalase, gel filtration); Saccharomyces cerevisiae [Londesborough 1984]
- 170000 Da (SDS-PAGE); Metarhizium anisopliae [Zhao 2006]
- 170000 Da (SDS-PAGE, recombinant enzyme); Metarhizium anisopliae [Liu 2007]
- 170000 Da (enzyme from kidney and intestine, gel filtration in presence of 1% Triton); Oryctolagus cuniculus [Morin 1987]
- 175000 Da (gel filtration); Oryctolagus cuniculus, Cyberlindnera jadinii [Nakano 1985, Lahiri 2012]
- 200000 Da (gel filtration); Thermochaetoides thermophila [De Almeida 1999]
- 210000 Da (enzyme from activated spores and from dormant spores, gel filtration); Phycomyces blakesleeanus [van Assche 1975]
- 210000 Da (gel filtration); Saccharomyces cerevisiae [Alizadeh 1996]
- 215000 Da (V-trehalase, gel filtration); Saccharomyces cerevisiae [Londesborough 1984]
- 218000 Da (gel filtration); Saccharomyces cerevisiae [Mittenbuehler 1988]
- 223000 Da (gel filtration); Cicer arietinum [Kord 2013]
- 240000 Da (gel filtration); Rattus norvegicus [Nakano 1977]
- 250000 Da (gel filtration); Blastobotrys adeninivorans [Buettner 1992]
- 30000 Da (x * 30000, SDS-PAGE); Rattus norvegicus [Nakano 1977]
- 30000 Da (x * 30000, about, recombinant GFP-tagged Ath1 N-terminal domain); Saccharomyces cerevisiae [He 2009]
- 36000 Da (x * 36000, SDS-PAGE); Apis mellifera [Talbot 1975]
- 360000 Da (gel filtration); Trichocladium griseum [Cardello 1994]
- 370000 Da (extracellular enzyme, gel filtration); Mycothermus thermophilus [Kadowaki 1996a]
- 370000 Da (gel filtration, extracellular isoform); Mycothermus thermophilus [Kadowaki 1996b]
- 38000 Da (2 * 38000, SDS-PAGE); Ascaris suum [Dmitryjuk 2003]
- 38000 Da (6 * 38000, SDS-PAGE); Cicer arietinum [Kord 2013]
- 392000 Da (gel filtration, intracellular isoform); Mycothermus thermophilus [Kadowaki 1996b]
- 398000 Da (intracellular enzyme, gel filtration); Mycothermus thermophilus [Kadowaki 1996a]
- 400000 Da (gel filtration); Lobosphaera sp. [Nakano 1994]
- 41000 Da (x * 41000, endoglycosidase H digestion before SDS-PAGE); Saccharomyces cerevisiae [Mittenbuehler 1988]
- 42000 Da (x * 42000 + x * 45000, SDS-PAGE); Phaseolus vulgaris [Garcia 2005]
- 437000 Da (gel filtration); Neurospora crassa [Bharadwaj 1999]
- 45000 Da (x * 42000 + x * 45000, SDS-PAGE); Phaseolus vulgaris [Garcia 2005]
- 480000 Da (gel filtration); Halorhodospira halochloris [Herzog 1990]
- 48500 Da (enzyme form amniotic fluid, protein part of the enzyme, radiation inactivation); Oryctolagus cuniculus [Morin 1987]
- 49000 Da (enzyme form kidney and intestine, protein part of the enzyme, radiation inactivation); Oryctolagus cuniculus [Morin 1987]
- 51500 Da (2 * 60000, SDS-PAGE, 2 * 51500, deglycosylated enzyme, SDS-PAGE); Rhizopus microsporus var. rhizopodiformis [de Aquino 2005]
- 52000 Da (x * 52000, recombinant His-tagged active enzyme, SDS-PAGE); Nostoc punctiforme [Yoshida 2009]
- 57000 Da (3 * 57000, SDS-PAGE); Cyberlindnera jadinii [Lahiri 2012]
- 58000 Da (x * 58000, SDS-PAGE); Tenebrio molitor [Gomez 2013]
- 58000 Da (x * 58000, recombinant enzyme); Escherichia coli [Martins 2006]
- 580000 Da (gel filtration); Trichocladium griseum [Zimmermann 1990]
- 59000 Da (SDS-PAGE); Rhodothermus marinus [Jorge 2007]
- 59270 Da (calculated from amino acid sequence); Rhodothermus marinus [Jorge 2007]
- 60000 Da (2 * 60000, SDS-PAGE, 2 * 51500, deglycosylated enzyme, SDS-PAGE); Rhizopus microsporus var. rhizopodiformis [de Aquino 2005]
- 60000 Da (extracellular trehalase, SDS-PAGE); Fusarium oxysporum [Wolska-Mitaszko 2007]
- 61000 Da (x * 61000, SDS-PAGE); Escherichia coli [Kosciow 2014]
- 61300 Da (calculated from sequence); Zunongwangia sp. [Cheng 2016]
- 62000-69000 Da (gel filtration); Apis mellifera [Lee 2001]
- 63600 Da (recombinant enzyme, SDS-PAGE); Sulfolobus acidocaldarius [Lee 2018]
- 64000 Da (1 * 64000, cytoplasmic enzyme, SDS-PAGE); Escherichia coli [Horlacher 1996]
- 65000 Da (SDS-PAGE); Enterobacter cloacae, Helicoverpa armigera [Adhav 2019, Adhav 2018]
- 65000 Da (gel filtration); Apis mellifera [Talbot 1975]
- 65610 calculated from sequence; Helicoverpa armigera [Ai 2018a]
- 65610 Da (calculated from sequence); Helicoverpa armigera [Ai 2018b]
- 66300-72000 Da (depending on the amount of sugar bound to the enzyme, enzyme from amniotic fluid, calculation from hydrodynamic parameters); Oryctolagus cuniculus [Morin 1987]
- 66480 Da (x * 66480, SeTre-1, sequence calculation); Spodoptera exigua [Chen 2010]
- 67000 Da (gel filtration, PAGE); Chironomus riparius [Forcella 2010]
- 67000 Da (x * 67000, SDS-PAGE); Spodoptera frugiperda [Silva 2004]
- 67000 Da (x * 67000, isozyme SfTre1, SDS-PAGE); Spodoptera frugiperda [Silva 2009]
- 67070 Da (x * 67070, isoform Treh1, calculated from amino acid sequence); Spodoptera litura [Zou 2013]
- 67950 Da (calculated from sequence); Holothuria leucospilota [Huo 2018]
- 68000 Da (x * 68000, SDS-PAGE); Bombyx mori [Kamei 2011]
- 68000 Da (x * 68000, recombinant enzyme with His-tag); Bombyx mori [Ujita 2011]
- 69000 Da (1 * 69000); Apis mellifera [Lee 2001]
- 69000 Da (wild type enzyme, SDS-PAGE); Apis mellifera [Lee 2007]
- 69180 Da (calculated from amino acid sequence); Apis mellifera [Lee 2007]
- 71000 Da (SDS-PAGE); Mycolicibacterium smegmatis, Helicoverpa armigera [Carroll 2007, Ai 2018b]
- 71000 SDS-PAGE; Helicoverpa armigera [Ai 2018a]
- 73000 Da (soluble trehalase P I, SDS-PAGE); Bombyx mori [Huang 2006]
- 73620 Da (x * 73620, isoform Treh2, calculated from amino acid sequence); Spodoptera litura [Zou 2013]
- 74000 Da (gel filtration); Escherichia coli [Horlacher 1996]
- 74000 Da (x * 74000, SDS-PAGE); Spodoptera exigua, Bombyx mori [Tang 2008, Kamei 2011]
- 75000 Da (1 * 75000, enzyme from kidney and intestine, SDS-PAGE); Oryctolagus cuniculus [Galand 1984]
- 75000 Da (2 * 75000, SDS-PAGE); Oryctolagus cuniculus [Yokota 1986]
- 76000 Da (nondenaturing-PAGE); Ascaris suum [Dmitryjuk 2003]
- 76000 Da (recombinant enzyme, SDS-PAGE); Apis mellifera [Lee 2007]
- 77000 Da (1 * 77000, SDS-PAGE); Bombyx mori [Egorova 1991]
- 77000 Da (gel filtration); Rhodothermus marinus [Jorge 2007]
- 80000 Da (SDS-PAGE); Arabidopsis thaliana [Frison 2007]
- 80000 Da (x * 80000, SDS-PAGE); Sus scrofa [Yoneyama 1987]
- 81000 Da (gel filtration); Neurospora crassa [de Almeida 2009]
- 82000 Da (5 * 82000, extracellular enzyme, SDS-PAGE); Mycothermus thermophilus [Kadowaki 1996a]
- 84000 Da (1 * 84000, SDS-PAGE and calculated); Neurospora crassa [de Almeida 2009]
- 84000 Da (x * 84400, calculated, x * 84000, SDS-PAGE); Beauveria bassiana [Liu 2011]
- 84400 Da (x * 84400, calculated, x * 84000, SDS-PAGE); Beauveria bassiana [Liu 2011]
- 85000 Da (5 * 85000, intracellular enzyme, SDS-PAGE); Mycothermus thermophilus [Kadowaki 1996a]
- 85000 Da (enzyme from kidney and intestine, gel filtration); Oryctolagus cuniculus [Galand 1984]
- 85000 Da (x * 85000, deglycosylated species, SDS-PAGE); Saccharomyces cerevisiae [Alizadeh 1996]
- 88000 Da (x * 88000, SDS-PAGE); Trichoderma reesei [Vijayakumar 1978]
- 90000 Da (1 * 90000, SDS-PAGE); Rattus norvegicus [Sasajima 1975]
- 91000 Da (enzyme from amniotic fluid, gel filtration); Oryctolagus cuniculus [Morin 1987]
- 92000 Da (4 * 92000, SDS-PAGE); Neurospora crassa [Bharadwaj 1999]
- 95000 Da (1 * 95000, SDS-PAGE); Dictyostelium discoideum [Killick 1983]
- 96000 Da (gel filtration); Rattus norvegicus [Sasajima 1975]
- 98000 Da (2 * 98000, SDS-PAGE); Thermochaetoides thermophila [De Almeida 1999]

References:
[Mittenbuehler 1988] Mittenbuehler, K.; Holzer, H. Purification and characterization of acid trehalase from the yeast suc2 mutant [published erratum appears in J Biol Chem 1988 Nov 5; 263(31):16512] (1988), J. Biol. Chem., 263, 8537-8543.
[Yoneyama 1987] Yoneyama, Y. Purification and properties of detergent-solubilized pig kidney trehalase (1987), Arch. Biochem. Biophys., 255, 168-175.
[Morin 1987] Morin, P.R.; Potier, M. Intestinal and renal origin of trehalase activity in rabbit amniotic fluid (1987), Biochim. Biophys. Acta, 923, 371-380.
[Dellamora-Ortiz 1986] Dellamora-Ortiz, G.M.; Ortiz, C.H.D.; Maia, J.C.C.; Panek, A.D. Partial purification and characterization of the interconvertible forms of trehalase from Saccharomyces cerevisiae (1986), Arch. Biochem. Biophys., 251, 205-214.
[Yokota 1986] Yokota, K.; Nishi, Y.; Takesue, Y. Purification and characterization of amphiphilic trehalase from rabbit small intestine (1986), Biochim. Biophys. Acta, 881, 405-414.
[Nakano 1985] Nakano, M.; Sacktor, B. Isolation and characterization of four forms of trehalase from rabbit kidney cortex (1985), J. Biochem., 97, 1329-1335.
[Galand 1984] Galand, G. Purification and characterization of kidney and intestinal brush-border membrane trehalases from the rabbit (1984), Biochim. Biophys. Acta, 789, 10-19.
[Bharadwaj 1999] Bharadwaj, G.; Maheshwari, R. A comparison of thermal characteristics and kinetic parameters of trehalase from a thermophilic and a mesophilic fungus (1999), FEMS Microbiol. Lett., 181, 187-193.
[Londesborough 1984] Londesborough, J.; Varimo, K. Characterization of two trehalases in baker's yeast (1984), Biochem. J., 219, 511-518.
[Killick 1983] Killick, K.A. Trehalase from the cellular slime mold Dictyostelium discoideum: purification and characterization of the homogeneous enzyme from myxamoebae (1983), Arch. Biochem. Biophys., 222, 561-573.
[Vijayakumar 1978] Vijayakumar, P.; Ross, W.; Reese, E.T. alpha,alpha-Trehalase of Trichoderma reesei (1978), Can. J. Microbiol., 24, 1280-1283.
[Terra 1978] Terra, W.R.; Ferreira, C.; De Bianchi, A.G. Physical properties and Tris inhibition of an insect trehalase and a thermodynamic approach to the nature of its active site (1978), Biochim. Biophys. Acta, 524, 131-141.
[Nakano 1977] Nakano, M.; Sumi, Y.; Miyakawa, M. Purification and properties of trehalase from rat intestinal mucosal cells (1977), J. Biochem., 81, 1041-1049.
[Talbot 1975] Talbot, B.G.; Muir, J.G.; Huber, R.E. Properties of a free and a solubilized form of bound alpha,alpha-trehalase purified from honey bee thorax (1975), Can. J. Biochem., 53, 1106-1117.
[Sasajima 1975] Sasajima, K.; Kawachi, T.; Sato, S.; Sugimura, T. Purification and properties of alpha,alpha-trehalase from the mucosa of rat small intestine (1975), Biochim. Biophys. Acta, 403, 139-146.
[van Assche 1975] van Assche, J.A.; Carlier, A.R. Some properties of trehalase from Phycomyces blakesleeanus (1975), Biochim. Biophys. Acta, 391, 154-161.
[Kadowaki 1996a] Kadowaki, M.K.; de Lourdes Polizeli, M.; Terenzi, H.F.; Jorge, J.A. Characterization of trehalase activities from the thermophilic fungus Scytalidium thermophilum (1996), Biochim. Biophys. Acta, 1291, 199-205.
[Temesvari 1997] Temesvari, L.A.; Cotter, D.A. Trehalase of Dictyostelium discoideum: inhibition by amino-containing analogs of trehalose and affinity purification (1997), Biochimie, 79, 229-239.
[Buettner 1992] Buettner, R.; Birnbaum, D. Purification and characterization of trehalase from the yeast Arxula adeninivorans (1992), Zentralbl. Mikrobiol., 147, 291-296.
[Egorova 1991] Egorova, T.A.; Khomidov, K.S. Purification and properties of membrane-bound trehalase from silkworm eggs (1991), Biokhimiya, 56, 1374-1384.
[Alizadeh 1996] Alizadeh, P.; Klionsky, D.J. Purification and biochemical characterization of the ATH1 gene product vacuolar acid trehalase, from Saccharomyces cerevisiae (1996), FEBS Lett., 391, 273-278.
[Zimmermann 1990] Zimmermann, A.L.S.; Terenzi, H.F.; Jorge, J.A. Purification and properties of an extracellular conidial trehalase from Humicola grisea var. thermoidea (1990), Biochim. Biophys. Acta, 1036, 41-46.
[De Almeida 1999] De Almeida, E.M.; de Lourdes Polizeli, M.; Terenzi, H.F.; Jorge, J.A. Biochemical characterization of a Ca2+-dependent acid trehalase activity from the thermophilic fungus Chaetomium thermophilum var. coprophilum (1999), FEMS Microbiol. Lett., 171, 11-15.
[Horlacher 1996] Horlacher, R.; Uhland, K.; Klein, W.; Ehrmann, M.; Boos, W. Characterization of a cytoplasmic trehalase of Escherichia coli (1996), J. Bacteriol., 178, 6250-6257.
[Nakano 1994] Nakano, H.; Moriwaki, M.; Washino, T.; Kino, T.; Yoshizumi, H.; Kitahara, S. Purification and some properties of a trehalase from a green alga, Lobosphaera sp. (1994), Biosci. Biotechnol. Biochem., 58, 1430-1434.
[Herzog 1990] Herzog, R.M.; Galinski, E.A.; Trueper, H.G. Degradation of the compatible solute trehalose in Ectothiorhodospira halochloris: isolation and characterization of trehalase (1990), Arch. Microbiol., 153, 600-606.
[Lee 2001] Lee, J.H.; Tsuji, M.; Nakamura, M.; Nishimoto, M.; Okuyama, M.; Mori, H.; Kimura, A.; Matsui, H.; Chiba, S. Purification and identification of the essential ionizable groups of honeybee, Apis mellifera L., trehalase (2001), Biosci. Biotechnol. Biochem., 65, 2657-2665.
[Dmitryjuk 2003] Dmitryjuk, M.; Zoltowska, K. Purification and characterization of acid trehalase from muscle of Ascaris suum (Nematoda) (2003), Comp. Biochem. Physiol. B, 136, 61-69.
[Uhland 2000] Uhland, K.; Mondigler, M.; Spiess, C.; Prinz, W.; Ehrmann, M. Determinants of translocation and folding of TreF, a trehalase of Escherichia coli (2000), J. Biol. Chem., 275, 23439-23445.
[Murata 2001] Murata, M.; Nagai, M.; Takao, M.; Suzuki, A.; Sakai, T.; Terashita, T. Purification and characterization of an extracellular acid trehalase from Lentinula edodes (2001), Mycoscience, 42, 479-482.
[Wisser 2000] Wisser, G.; Guttenberger, M.; Hampp, R.; Nehls, U. Identification and characterization of an extracellular acid trehalase from the ectomycorrhizal fungus Amanita muscaria (2000), New Phytol., 146, 169-175.
[Wolska-Mitaszko 2005] Wolska-Mitaszko, B.; Molestak, E.; Malek, W. Properties of trehalase from different organs of alfalfa, Medicago sativa (2005), Acta Physiol. Plant., 27, 53-60.
[Martins 2006] Martins, A.S.; Peixoto, D.; Paiva, L.M.C.; Panek, A.D.; Paiva, C.L.A. A simple method for obtaining reusable reactors containing immobilized trehalase: characterization of a crude trehalase preparation immobilized on chitin particles (2006), Enzyme Microb. Technol., 38, 486-492.
[de Aquino 2005] de Aquino, A.C.M.; Peixoto-Nogueira, S.C.; Jorge, J.A.; Terenzi, H.F.; Polizeli, M.de L. Characterization of an acid trehalase produced by the thermotolerant fungus Rhizopus microsporus var. rhizopodiformis: biochemical properties and immunochemical localisation (2005), FEMS Microbiol. Lett., 251, 169-175.
[Silva 2004] Silva, M.C.P.; Terra, W.R.; Ferreira, C. The role of carboxyl, guanidine and imidazole groups in catalysis by a midgut trehalase purified from an insect larvae (2004), Insect Biochem. Mol. Biol., 34, 1089-1099.
[Garcia 2005] Garcia, N.A.T.; Iribarne, C.; Lopez, M.; Herrera-Cervera, J.A.; Lluch, C. Physiological implications of trehalase from Phaseolus vulgaris root nodules: partial purification and characterization (2005), Plant Physiol. Biochem., 43, 355-361.
[Lee 2007] Lee, J.H.; Saito, S.; Mori, H.; Nishimoto, M.; Okuyama, M.; Kim, D.; Wongchawalit, J.; Kimura, A.; Chiba, S. Molecular cloning of cDNA for trehalase from the European honeybee, Apis mellifera L., and its heterologous expression in Pichia pastoris (2007), Biosci. Biotechnol. Biochem., 71, 2256-2265.
[Jorge 2007] Jorge, C.D.; Sampaio, M.M.; Hreggvidsson, G.O.; Kristjanson, J.K.; Santos, H. A highly thermostable trehalase from the thermophilic bacterium Rhodothermus marinus (2007), Extremophiles, 11, 115-122.
[Carroll 2007] Carroll, J.D.; Pastuszak, I.; Edavana, V.K.; Pan, Y.T.; Elbein, A.D. A novel trehalase from Mycobacterium smegmatis - purification, properties, requirements (2007), FEBS J., 274, 1701-1714.
[Frison 2007] Frison, M.; Parrou, J.L.; Guillaumot, D.; Masquelier, D.; Francois, J.; Chaumont, F.; Batoko, H. The Arabidopsis thaliana trehalase is a plasma membrane-bound enzyme with extracellular activity (2007), FEBS Lett., 581, 4010-4016.
[Zhao 2006] Zhao, H.; Charnley, A.K.; Wang, Z.; Yin, Y.; Li, Z.; Li, Y.; Cao, Y.; Peng, G.; Xia, Y. Identification of an extracellular acid trehalase and its gene involved in fungal pathogenesis of Metarhizium anisopliae (2006), J. Biochem., 140, 319-327.
[Huang 2006] Huang, J.; Furusawa, T.; Sadakane, K.; Sugimura, Y. Purification and properties of two types of soluble trehalases from embryonic larvae of the silkworm, Bombyx mori (2006), J. Insect Biotechnol. Sericol., 75, 1-8.
[Wolska-Mitaszko 2007] Wolska-Mitaszko, B.; Jaroszuk-Scisei, J.; Pszeniczna, K. Isoforms of trehalase and invertase of Fusarium oxysporum (2007), Mycol. Res., 111, 456-465.
[Liu 2007] Liu, Y.; Wang, Z.; Yin, Y.; Cao, Y.; Zhao, H.; Xia, Y. Expression, purification, and characterization of recombinant Metarhizium anisopliae acid trehalase in Pichia pastoris (2007), Protein Expr. Purif., 54, 66-72.
[Tang 2008] Tang, B.; Chen, X.; Liu, Y.; Tian, H.; Liu, J.; Hu, J.; Xu, W.; Zhang, W. Characterization and expression patterns of a membrane-bound trehalase from Spodoptera exigua (2008), BMC Mol. Biol., 9, 51.
[de Almeida 2009] de Almeida, F.M.; Bonini, B.M.; Beton, D.; Jorge, J.A.; Terenzi, H.F.; da Silva, A.M. Heterologous expression in Escherichia coli of Neurospora crassa neutral trehalase as an active enzyme (2009), Protein Expr. Purif., 65, 185-189.
[Yoshida 2009] Yoshida, T.; Sakamoto, T. Water-stress induced trehalose accumulation and control of trehalase in the cyanobacterium Nostoc punctiforme IAM M-15 (2009), J. Gen. Appl. Microbiol., 55, 135-145.
[He 2009] He, S.; Bystricky, K.; Leon, S.; Francois, J.M.; Parrou, J.L. The Saccharomyces cerevisiae vacuolar acid trehalase is targeted at the cell surface for its physiological function (2009), FEBS J., 276, 5432-5446.
[Silva 2009] Silva, M.C.; Ribeiro, A.F.; Terra, W.R.; Ferreira, C. Sequencing of Spodoptera frugiperda midgut trehalases and demonstration of secretion of soluble trehalase by midgut columnar cells (2009), Insect Mol. Biol., 18, 769-784.
[Chen 2010] Chen, J.; Tang, B.; Chen, H.; Yao, Q.; Huang, X.; Chen, J.; Zhang, D.; Zhang, W. Different functions of the insect soluble and membrane-bound trehalase genes in chitin biosynthesis revealed by RNA interference (2010), PLoS ONE, 5, e10133.
[Forcella 2010] Forcella, M.; Cardona, F.; Goti, A.; Parmeggiani, C.; Cipolla, L.; Gregori, M.; Schirone, R.; Fusi, P.; Parenti, P. A membrane-bound trehalase from Chironomus riparius larvae: purification and sensitivity to inhibition (2010), Glycobiology, 20, 1186-1195.
[Silva 2010] Silva, M.C.; Terra, W.R.; Ferreira, C. The catalytic and other residues essential for the activity of the midgut trehalase from Spodoptera frugiperda (2010), Insect Biochem. Mol. Biol., 40, 733-741.
[Ujita 2011] Ujita, M.; Yamanaka, M.; Maeno, Y.; Yoshida, K.; Ohshio, W.; Ueno, Y.; Banno, Y.; Fujii, H.; Okumura, H. Expression of active and inactive recombinant soluble trehalase using baculovirus-silkworm expression system and their glycan structures (2011), J. Biosci. Bioeng., 111, 22-25.
[Kamei 2011] Kamei, Y.; Hasegawa, Y.; Niimi, T.; Yamashita, O.; Yaginuma, T. Trehalase-2 protein contributes to trehalase activity enhanced by diapause hormone in developing ovaries of the silkworm, Bombyx mori (2011), J. Insect Physiol., 57, 608-613.
[Liu 2011] Liu, Q.; Ying, S.H.; Feng, M.G. Characterization of Beauveria bassiana neutral trehalase (BbNTH1) and recognition of crucial stress-responsive elements to control its expression in response to multiple stresses (2011), Microbiol. Res., 166, 282-293.
[Lahiri 2012] Lahiri, S.; Basu, A.; Sengupta, S.; Banerjee, S.; Dutta, T.; Soren, D.; Chattopadhyay, K.; Ghosh, A.K. Purification and characterization of a trehalase-invertase enzyme with dual activity from Candida utilis (2012), Arch. Biochem. Biophys., 522, 90-99.
[Zou 2013] Zou, Q.; Wei, P.; Xu, Q.; Zheng, H.Z.; Tang, B.; Wang, S.G. cDNA cloning and characterization of two trehalases from Spodoptera litura (Lepidoptera; Noctuidade) (2013), Genet. Mol. Res., 12, 901-915.
[Gomez 2013] Gomez, A.; Cardoso, C.; Genta, F.A.; Terra, W.R.; Ferreira, C. Active site characterization and molecular cloning of Tenebrio molitor midgut trehalase and comments on their insect homologs (2013), Insect Biochem. Mol. Biol., 43, 768-780.
[Kosciow 2014] Kosciow, K.; Zahid, N.; Schweiger, P.; Deppenmeier, U. Production of a periplasmic trehalase in Gluconobacter oxydans and growth on trehalose (2014), J. Biotechnol., 189C, 27-35.
[Kord 2013] Kord, M.; Youssef, E.; Ahmed, H.; Qaid, E. Purification and characterization of trehalase from seeds of chickpea (Cicer arietinum L.) (2013), Turk. J. Biol., 37, 661-669.
[Cardello 1994] Cardello, L.; Terenzi, H. F.; Jorge, J. A. A cytosolic trehalase from the thermophilic fungus Humicola grisea var. thermoidea (1994), Microbiology, 140, 1671-1677.
[Kadowaki 1996b] Kadowaki, M.K.; Polizeli, M.L.; Terenzi, H.F.; Jorge, J.A. Characterization of trehalase activities from the thermophilic fungus Scytalidium thermophilum (1996), Biochim. Biophys. Acta, 1291, 199-205 .
[Maicas 2016] Maicas, S.; Guirao-Abad, J.; Argüelles, J. Yeast trehalases Two enzymes, one catalytic mission (2016), Biochim. Biophys. Acta, 1860, 2249-2254 .
[Cheng 2016] Cheng, Q.; Gao, H.; Hu, N. A trehalase from Zunongwangia sp. characterization and improving catalytic efficiency by directed evolution (2016), BMC Biotechnol., 16, 9 .
[Adhav 2019] Adhav, A.; Harne, S.; Bhide, A.; Giri, A.; Gayathri, P.; Joshi, R. Mechanistic insights into enzymatic catalysis by trehalase from the insect gut endosymbiont Enterobacter cloacae (2019), FEBS J., 286, 1700-1716 .
[Huo 2018] Huo, D.; Jiang, X.; Wu, X.; Ren, C.; Yu, Z.; Liu, J.; Li, H.; Ruan, Y.; Wen, J.; Chen, T.; Hu, C. First echinoderm trehalase from a tropical sea cucumber (Holothuria leucospilota) Molecular cloning and mRNA expression in different tissues, embryonic and larval stages, and under a starvation challenge (2018), Gene, 665, 74-81 .
[Adhav 2018] Adhav, A.S.; Kokane, S.R.; Joshi, R.S. Functional characterization of Helicoverpa armigera trehalase and investigation of physiological effects caused due to its inhibition by validamycin A formulation (2018), Int. J. Biol. Macromol., 112, 638-647 .
[Ai 2018a] Ai, D.; Cheng, S.; Chang, H.; Yang, T.; Wang, G.; Yu, C. Gene cloning, prokaryotic expression, and biochemical characterization of a soluble trehalase in Helicoverpa armigera Huebner (Lepidoptera Noctuidae) (2018), J. Insect Sci., 18, 22.
[Lee 2018] Lee, J.; Lee, A.; Moon, K.; Choi, K.H.; Cha, J. Saci_1816 A Trehalase that catalyzes trehalose degradation in the thermoacidophilic crenarchaeon Sulfolobus acidocaldarius (2018), J. Microbiol. Biotechnol., 28, 909-916 .
[Ai 2018b] Ai, D.; Cheng, S.; Chang, H.; Yang, T.; Wang, G.; Yu, C. Gene cloning, prokaryotic expression, and biochemical characterization of a soluble trehalase in Helicoverpa armigera Huebner (Lepidoptera Noctuidae) (2018), J. Insect Sci., 18, 22 .
[Sakaguchi 2020] Sakaguchi, M. Diverse and common features of trehalases and their contributions to microbial trehalose metabolism (2020), Appl. Microbiol. Biotechnol., 104, 1837-1847.
[Van Ende 2021] Van Ende, M.; Timmermans, B.; Vanreppelen, G.; Siscar-Lewin, S.; Fischer, D.; Wijnants, S.; Romero, C.L.; Yazdani, S.; Rogiers, O.; Demuyser, L.; Van Zeebroeck, G.; Cen, Y.; Kuchler, K.; Brunke, S.; Van Dijck, P. The involvement of the Candida glabrata trehalase enzymes in stress resistance and gut colonization (2021), Virulence, 12, 329-345.